Novobiocin biosynthesis (SABIO-RK pathway)
Class: Biosynthesis of Other Secondary Metabolites

1. ATP + L-Proline <-> Diphosphate + AMP + L-Prolyl-[pcp]
2. L-Tyrosine + 2-Oxoglutarate <-> L-Glutamate + 3-(4-Hydroxyphenyl)pyruvate
   histidinol-phosphate transaminase (EC 2.6.1.9): Thermotoga maritima hisC (Q9X0D0); Zymomonas mobilis
   tyrosine transaminase (EC 2.6.1.5): Klebsiella pneumoniae tyrB (O85746); Rattus norvegicus Tat (P04694); Thermococcus litoralis OCC_04737 (Q9UWK8), OCC_04335 (Q9UWK9); Trypanosoma cruzi P33447
   branched-chain-amino-acid transaminase (EC 2.6.1.42): Bacillus brevis; Methanococcus aeolicus ilvE (A6UWA0)
   aromatic-amino-acid transaminase (EC 2.6.1.57): Bacillus brevis; Methanococcus aeolicus; Saccharomyces cerevisiae ARO8 (P53090)
   aspartate transaminase (EC 2.6.1.1): Bacillus brevis; Escherichia coli aspC (P00509)
   cofactors: Pyridoxal phosphate
3. ATP + L-Tyrosine <-> Diphosphate + AMP + L-Tyrosyl-[pcp]
4. NAD+ + Prephenate <-> NADH + H+ + CO2 + 3-(4-Hydroxyphenyl)pyruvate
   prephenate dehydrogenase (EC 1.3.1.12): Escherichia coli; Pseudomonas aeruginosa
   inhibitors (-): L-Tyrosine
5. S-Adenosyl-L-methionine + Pyrrole-2-carboxyl-[pcp] <-> S-Adenosyl-L-homocysteine + 5-Methyl-pyrrole-2-carboxyl-[pcp]
6. S-Adenosyl-L-methionine + dTDP-L-rhamnose <-> S-Adenosyl-L-homocysteine + dTDP-5-dimethyl-L-lyxose
7. S-Adenosyl-L-methionine + beta-Keto-L-tyrosyl-[pcp] <-> S-Adenosyl-L-homocysteine + 3-Methyl-beta-keto-L-tyrosyl-[pcp]
8. 2 S-Adenosyl-L-methionine + Coumermic acid + dTDP-5-dimethyl-L-lyxose <-> 2 S-Adenosyl-L-homocysteine + 2 dTDP + Coumermycin D
9. S-Adenosyl-L-methionine + Desmethyldescarbamoylnovobiocin <-> S-Adenosyl-L-homocysteine + Descarbamoylnovobiocin
10. S-Adenosyl-L-methionine + Novclobiocin 105 <-> S-Adenosyl-L-homocysteine + Novclobiocin 104
11. Dimethylallyl diphosphate + 3-(4-Hydroxyphenyl)pyruvate <-> Diphosphate + 3-Dimethylallyl-4-hydroxyphenylpyruvate
12. Carbamoyl phosphate + Descarbamoylnovobiocin <-> Phosphate + Novobiocin
13. ATP + 3-Amino-4,7-dihydroxy-8-methylcoumarin + 3-Methylpyrrole-2,4-dicarboxylic acid <-> Diphosphate + AMP + Coumeroic acid
14. ATP + 3-Amino-4,7-dihydroxy-8-methylcoumarin + 3-Methyl-4-hydroxybenzoate <-> Diphosphate + AMP + Novobiocic acid analog
   8-demethylnovobiocic acid synthase (EC 6.3.1.15): Streptomyces niveus novL (Q9L9F6)
15. Novobiocic acid + dTDP-L-noviose <-> dTDP + Desmethyldescarbamoylnovobiocin
   L-noviosyl transferase (EC 2.4.1.302): Streptomyces niveus novM (Q9L9F5)
16. Novobiocic acid analog + dTDP-L-noviose <-> dTDP + Desmethyl descarbamoyl novobiocin analog
   L-noviosyl transferase (EC 2.4.1.302): Streptomyces niveus novM (Q9L9F5)
17. FAD + L-Prolyl-[pcp] <-> FADH2 + 2-Pyrroline-2-carboxyl-[pcp]
18. O2 + L-Tyrosyl-[pcp] <-> H2O + beta-Hydroxy-L-tyrosyl-[pcp]
19. Coumermycin D + 2 5-Methyl-pyrrole-2-carboxyl-[pcp] <-> Coumermycin A1
20. Novclobiocin 104 + 5-Methyl-pyrrole-2-carboxyl-[pcp] <-> Clorobiocin
21. Novobiocic acid + dTDP-5-dimethyl-L-lyxose <-> dTDP + Desmethyldescarbamoylnovobiocin
22. Clorobiocic acid + dTDP-5-dimethyl-L-lyxose <-> dTDP + Novclobiocin 105
23. 3-Methyl-beta-keto-L-tyrosyl-[pcp] <-> 2-Hydroxy-3-methyl-beta-keto-L-tyrosyl-[pcp]
24. O2 + 3-Dimethylallyl-4-hydroxyphenylpyruvate <-> CO2 + 3-Dimethylallyl-4-hydroxymandelic acid
25. 3-Dimethylallyl-4-hydroxyphenylpyruvate <-> 3-Dimethylallyl-4-hydroxybenzaldehyde
26. ATP + 3-Amino-4,7-dihydroxy-8-methylcoumarin + Coumeroic acid <-> Diphosphate + AMP + Coumermic acid
27. 2-Pyrroline-2-carboxyl-[pcp] <-> Pyrrole-2-carboxyl-[pcp]
28. beta-Hydroxy-L-tyrosyl-[pcp] <-> beta-Keto-L-tyrosyl-[pcp]
29. beta-Hydroxy-L-tyrosyl-[pcp] <-> 3-Dimethylallyl-beta-hydroxy-L-tyrosyl-[pcp]
30. 2-Hydroxy-3-methyl-beta-keto-L-tyrosyl-[pcp] <-> 3-Amino-4,7-dihydroxy-8-methylcoumarin
31. O2 + 3-Dimethylallyl-4-hydroxymandelic acid <-> CO2 + 3-Dimethylallyl-4-hydroxybenzoate
32. 3-Dimethylallyl-4-hydroxybenzaldehyde <-> 3-Dimethylallyl-4-hydroxybenzoate
33. beta-Keto-L-tyrosyl-[pcp] <-> 2-Hydroxy-beta-keto-L-tyrosyl-[pcp]
34. 3-Dimethylallyl-beta-hydroxy-L-tyrosyl-[pcp] <-> 3-Dimethylallyl-4-hydroxybenzaldehyde
35. ATP + 3-Dimethylallyl-4-hydroxybenzoate + 3-Amino-4,7-dihydroxy-8-methylcoumarin <-> Diphosphate + AMP + Novobiocic acid
   8-demethylnovobiocic acid synthase (EC 6.3.1.15): Streptomyces niveus novL (Q9L9F6)
36. 3-Dimethylallyl-4-hydroxybenzoate + 3-Amino-4,7-dihydroxy-8-chlorocoumarin <-> Clorobiocic acid
37. 2-Hydroxy-beta-keto-L-tyrosyl-[pcp] <-> 3-Amino-4,7-dihydroxycoumarin
38. 3-Amino-4,7-dihydroxycoumarin <-> 3-Amino-4,7-dihydroxy-8-chlorocoumarin